MNXR131693: reaction in the MetaNetX namespace

Reaction: (S)-nicotine (MNXM727560) [side 1] = (S)-nicotine (MNXM727560) [side 2]
Mass and charge balanced. Transport between compartments.
Compounds:
- (S)-nicotine (MNXM727560; chebi:59806), C10H15N2, charge 1, SMILES C[NH+]1CCC[C@H]1C1=CN=CC=C1

The same reaction in each source database:
- SABIO-RK 13029: L-Nicotine [inside] <=> L-Nicotine [outside]
